Organism: Homo sapiens
Source: miRTarBase
Content: experimentally tested microRNA to target interactions; genes are those of the organism named

Repressed targets with strong evidence (11):
- ACVR1 (activin A receptor type 1): Luciferase reporter assay, qRT-PCR (site ucgaugacugugaacugggcauuu, uaaaagagaucugggcauua); PMID 23227223
- IL6 (interleukin 6): Reporter assay; Reporter assay, qrt-pcr; PMID 21518763, 34203452
- KRAS (KRas proto-oncogene, GTPase): In situ hybridization, RTPCR, Luciferase reporter assay, Microarray, Western blot (site AAAGCTAAATTACATAGGCATTA); PMID 24374827
- BCL2 (BCL2 apoptosis regulator): Luciferase reporter assay, Western blot (site AUCUGUACAUCCUGGGGCAUUA, AUGGAAUAACUCUGUGGCAUUA); Western blot (site uaucuguacauccuggggcauua, auggaauaacucuguggcauuau); PMID 22072615, 21640710
- CDC25A (cell division cycle 25A): Flow, In situ hybridization, Luciferase reporter assay, Microarray, qRT-PCR, Western blot (site GGGCUGGAAGCCCUGGGCAUUA); PMID 24149576
- ARRB2 (arrestin beta 2): Luciferase reporter assay, Western blotting, qRT-PCR (site UAUUCCUAAAAAUCCCCGUAAU); PMID 35958620
- CCND1 (cyclin D1): Luciferase reporter assay, Western blot (site UCUGUUGUAAGAAUAGGCAUUA); Flow, In situ hybridization, Luciferase reporter assay, Microarray, qRT-PCR, Western blot (site UCUGUUGUAAGAAUAGGCAUUA); Luciferase reporter assay, Western blot; PMID 22072615, 24149576, 24936138
- SHC1 (SHC adaptor protein 1): Microarray, Western blot; PMID 24216611
- ADAM10 (ADAM metallopeptidase domain 10): Luciferase reporter assay, Western blotting, Immunohistochemistry (IHC), qRT-PCR; PMID 32284760
- BAX (BCL2 associated X, apoptosis regulator): Microarray, Western blot; PMID 24216611
- PAX6 (paired box 6): GFP reporter assay, Western blot (site TCATTTTGGUGUAUUAUUUGUAAAUGGGCAUUU GTA); PMID 23660406

Tested and not found to be a functional target (1):
- MAX (MYC associated transcriptional regulator X): In situ hybridization, RTPCR, Luciferase reporter assay, Microarray, Western blot; PMID 24374827

Weak evidence from CLASH, PMID 23622248 (28):
AIMP2 ANKRD12 CALU GATAD2B GPBP1 HDLBP IMPA1 KLHL12 KLHL15 LIMA1 MCMBP MTA2 NCOA4 NOLC1 NUFIP2 OSBP POLR1B PPP2R5E PRKACA SCARB2 SRP68 STK16 TMEM167B TRIM16L TUBB4B
USP22 VANGL1 ZCCHC7

Weak evidence from HITS-CLIP, PMID 19536157 (4):
MICOS10, CYB561D1, SPOCD1, IFNLR1

Weak evidence from HITS-CLIP, PMID 23313552 (1):
- SLC43A3 (solute carrier family 43 member 3)

Weak evidence from HITS-CLIP, PMID 23706177 (1):
- TMCO1 (transmembrane and coiled-coil domains 1)

Weak evidence from HITS-CLIP, PMID 23824327 (3):
APOL6, DEPTOR, ADCYAP1R1

Weak evidence from PAR-CLIP, PMID 20371350 (3):
ADM TLR3 ZNF644

Weak evidence from PAR-CLIP, PMID 21572407 (13):
- ANAPC16 (anaphase promoting complex subunit 16)
- BTF3L4 (basic transcription factor 3 like 4)
- CBFB (core-binding factor subunit beta)
- FMC1-LUC7L2 (FMC1-LUC7L2 readthrough)
- LUC7L2 (LUC7 like 2, pre-mRNA splicing factor)
- NUBP1 (NUBP iron-sulfur cluster assembly factor 1, cytosolic)
- NUCKS1 (nuclear casein kinase and cyclin dependent kinase substrate 1)
- SIX4 (SIX homeobox 4)
- SLC2A3 (solute carrier family 2 member 3)
- YTHDF1 (YTH N6-methyladenosine RNA binding protein F1)
- ZBTB41 (zinc finger and BTB domain containing 41)
- ZNF254 (zinc finger protein 254)
- ZXDA (zinc finger X-linked duplicated A)

Weak evidence from PAR-CLIP, PMID 22012620 (5):
- DNAJC10 (DnaJ heat shock protein family (Hsp40) member C10)
- KLRD1 (killer cell lectin like receptor D1)
- THBS2 (thrombospondin 2)
- NOL9 (nucleolar protein 9)
- ZNF675 (zinc finger protein 675)

Weak evidence from PAR-CLIP, PMID 22100165 (16):
- ABI2 (abl interactor 2)
- ACOX1 (acyl-CoA oxidase 1)
- AKAP12 (A-kinase anchoring protein 12)
- AKT1 (AKT serine/threonine kinase 1)
- CHD8 (chromodomain helicase DNA binding protein 8)
- NTAQ1 (N-terminal glutamine amidase 1)
- PCDH10 (protocadherin 10)
- PHACTR2 (phosphatase and actin regulator 2)
- RHEBP1 (RHEB pseudogene 1)
- SLC7A14 (solute carrier family 7 member 14)
- SREBF2 (sterol regulatory element binding transcription factor 2)
- STXBP2 (syntaxin binding protein 2)
- UBL3 (ubiquitin like 3)
- VAMP3 (vesicle associated membrane protein 3)
- XPR1 (xenotropic and polytropic retrovirus receptor 1)
- ZWINT (ZW10 interacting kinetochore protein)

Weak evidence from PAR-CLIP, PMID 22291592 (5):
- DENND1B (DENN domain containing 1B)
- FAM76A (family with sequence similarity 76 member A)
- NPM3 (nucleophosmin/nucleoplasmin 3)
- DOK2 (docking protein 2)
- G6PC1 (glucose-6-phosphatase catalytic subunit 1)

Weak evidence from PAR-CLIP, PMID 23446348 (3):
UBBP4, PANK3, TMOD3

Weak evidence from PAR-CLIP, PMID 23592263 (18):
CES3, COMMD5, DNAJB4, FOXK2, GXYLT1, KANSL1, MCOLN2, MYLIP, NKIRAS2, RAC1, REL, SGK1, SNRK, TSPAN1, UBB, VGLL4, YRDC, ZNF148

Weak evidence from PAR-CLIP, PMID 23708386 (2):
- PADI3 (peptidyl arginine deiminase 3)
- KPNA1 (karyopherin subunit alpha 1)

Weak evidence from PAR-CLIP, PMID 24398324 (7):
- POC1B-GALNT4 (POC1B-GALNT4 readthrough)
- CDS2 (CDP-diacylglycerol synthase 2)
- XPO4 (exportin 4)
- PCMTD2 (protein-L-isoaspartate (D-aspartate) O-methyltransferase domain containing 2)
- GALNT4 (polypeptide N-acetylgalactosaminyltransferase 4)
- ANKRD11 (ankyrin repeat domain 11)
- SFT2D2 (SFT2 domain containing 2)

Weak evidence from PAR-CLIP, PMID 26701625 (4):
- SLC71A2 (solute carrier family 71 member 2)
- CS (citrate synthase)
- HSPA8 (heat shock protein family A (Hsp70) member 8)
- CDKN1A (cyclin dependent kinase inhibitor 1A)

Weak evidence from qRT-PCR, ELISA, PMID 34185228 (1):
- TGFB3 (transforming growth factor beta 3)

Weak evidence from qRT-PCR, PMID 26337230 (1):
RHOH

Weak evidence from qRT-PCR, PMID 34185228 (1):
MAPK1

microRNA: hsa-miR-365a-3p
